CENPN (centromere protein N)
Signalling relations curated in SPIKE. Organism: Homo sapiens.

Interacts with: AKTIP (Y2H) [PMID 19549727]